manganese chloride (part 9 of 21)
Homo sapiens, Comparative Toxicogenomics Database, MeSH C025340

- [[sodium arsenite results in increased abundance of Arsenic] co-treated with [manganese chloride results in increased abundance of Manganese]] results in decreased expression of ING3 mRNA (PMID 39836092)
- [[sodium arsenite results in increased abundance of Arsenic] co-treated with [manganese chloride results in increased abundance of Manganese]] results in decreased expression of ING4 mRNA (PMID 39836092)
- [[sodium arsenite results in increased abundance of Arsenic] co-treated with [manganese chloride results in increased abundance of Manganese]] results in decreased expression of INHBB mRNA (PMID 39836092)
- [[sodium arsenite results in increased abundance of Arsenic] co-treated with [manganese chloride results in increased abundance of Manganese]] results in decreased expression of INPPL1 mRNA (PMID 39836092)
- [manganese chloride results in increased abundance of Manganese] inhibits the reaction [Glucose results in increased secretion of INS protein] (PMID 31555879)
- [[sodium arsenite results in increased abundance of Arsenic] co-treated with [manganese chloride results in increased abundance of Manganese]] results in decreased expression of INSIG1 mRNA (PMID 39836092)
- [[sodium arsenite results in increased abundance of Arsenic] co-treated with [manganese chloride results in increased abundance of Manganese]] results in decreased expression of INSYN2B mRNA (PMID 39836092)
- [manganese chloride results in increased abundance of Manganese] which results in decreased expression of INTS1 mRNA (PMID 39836092)
- [[sodium arsenite results in increased abundance of Arsenic] co-treated with [manganese chloride results in increased abundance of Manganese]] results in decreased expression of INTS1 mRNA (PMID 39836092)
- [manganese chloride results in increased abundance of Manganese] which results in increased expression of INTS13 mRNA (PMID 39836092)
- [[sodium arsenite results in increased abundance of Arsenic] co-treated with [manganese chloride results in increased abundance of Manganese]] results in increased expression of INTS13 mRNA (PMID 39836092)
- [manganese chloride results in increased abundance of Manganese] which results in increased expression of INTS15 mRNA (PMID 39836092)
- [[sodium arsenite results in increased abundance of Arsenic] co-treated with [manganese chloride results in increased abundance of Manganese]] results in increased expression of INTS15 mRNA (PMID 39836092)
- [manganese chloride results in increased abundance of Manganese] which results in increased expression of INTS2 mRNA (PMID 39836092)
- [manganese chloride results in increased abundance of Manganese] which results in decreased expression of INTU mRNA (PMID 39836092)
- [[sodium arsenite results in increased abundance of Arsenic] co-treated with [manganese chloride results in increased abundance of Manganese]] results in decreased expression of INVS mRNA (PMID 39836092)
- [manganese chloride results in increased abundance of Manganese] which results in decreased expression of IP6K1 mRNA (PMID 39836092)
- [[sodium arsenite results in increased abundance of Arsenic] co-treated with [manganese chloride results in increased abundance of Manganese]] results in decreased expression of IP6K1 mRNA (PMID 39836092)
- [[sodium arsenite results in increased abundance of Arsenic] co-treated with [manganese chloride results in increased abundance of Manganese]] results in decreased expression of IQCC mRNA (PMID 39836092)
- [[sodium arsenite results in increased abundance of Arsenic] co-treated with [manganese chloride results in increased abundance of Manganese]] results in decreased expression of IQCH mRNA (PMID 39836092)
- [[sodium arsenite results in increased abundance of Arsenic] co-treated with [manganese chloride results in increased abundance of Manganese]] results in decreased expression of IQCK mRNA (PMID 39836092)
- [manganese chloride results in increased abundance of Manganese] which results in decreased expression of IQGAP1 mRNA (PMID 39836092)
- [[sodium arsenite results in increased abundance of Arsenic] co-treated with [manganese chloride results in increased abundance of Manganese]] results in decreased expression of IQGAP1 mRNA (PMID 39836092)
- [manganese chloride results in increased abundance of Manganese] which results in decreased expression of IQGAP2 mRNA (PMID 39836092)
- [[sodium arsenite results in increased abundance of Arsenic] co-treated with [manganese chloride results in increased abundance of Manganese]] results in decreased expression of IQGAP2 mRNA (PMID 39836092)
- [manganese chloride results in increased abundance of Manganese] which results in decreased expression of IQGAP3 mRNA (PMID 39836092)
- [[sodium arsenite results in increased abundance of Arsenic] co-treated with [manganese chloride results in increased abundance of Manganese]] results in increased expression of ISL2 mRNA (PMID 39836092)
- [manganese chloride results in increased abundance of Manganese] which results in increased expression of ISOC1 mRNA (PMID 39836092)
- [[sodium arsenite results in increased abundance of Arsenic] co-treated with [manganese chloride results in increased abundance of Manganese]] results in increased expression of ISOC1 mRNA (PMID 39836092)
- [[sodium arsenite results in increased abundance of Arsenic] co-treated with [manganese chloride results in increased abundance of Manganese]] results in increased expression of ISOC2 mRNA (PMID 39836092)
- [[sodium arsenite results in increased abundance of Arsenic] co-treated with [manganese chloride results in increased abundance of Manganese]] results in decreased expression of ISYNA1 mRNA (PMID 39836092)
- [[sodium arsenite results in increased abundance of Arsenic] co-treated with [manganese chloride results in increased abundance of Manganese]] results in increased expression of ITFG2 mRNA (PMID 39836092)
- [[sodium arsenite results in increased abundance of Arsenic] co-treated with [manganese chloride results in increased abundance of Manganese]] results in decreased expression of ITGA3 mRNA (PMID 39836092)
- [[sodium arsenite results in increased abundance of Arsenic] co-treated with [manganese chloride results in increased abundance of Manganese]] results in decreased expression of ITGA5 mRNA (PMID 39836092)
- [manganese chloride results in increased abundance of Manganese] which results in increased expression of ITGA6 mRNA (PMID 39836092)
- [manganese chloride results in increased abundance of Manganese] which results in decreased expression of ITGAE mRNA (PMID 39836092)
- 2-(4-morpholinyl)-8-phenyl-4H-1-benzopyran-4-one inhibits the reaction [manganese chloride affects the localization of and affects the activity of [ITGB3 protein binds to ITGAV protein]] (PMID 15213856)
- [AG 1879 results in decreased activity of SRC protein] promotes the reaction [manganese chloride affects the localization of and affects the activity of [ITGB3 protein binds to ITGAV protein]] (PMID 15213856)
- arginyl-glycyl-aspartic acid inhibits the reaction [manganese chloride affects the localization of and affects the activity of [ITGB3 protein binds to ITGAV protein]] (PMID 15213856)
- [CGP 77675 results in decreased activity of SRC protein] promotes the reaction [manganese chloride affects the localization of and affects the activity of [ITGB3 protein binds to ITGAV protein]] (PMID 15213856)
- manganese chloride affects the localization of and affects the activity of [ITGB3 protein binds to ITGAV protein] (PMID 15213856)
- Wortmannin inhibits the reaction [manganese chloride affects the localization of and affects the activity of [ITGB3 protein binds to ITGAV protein]] (PMID 15213856)
- [[sodium arsenite results in increased abundance of Arsenic] co-treated with [manganese chloride results in increased abundance of Manganese]] results in decreased expression of ITGB3BP mRNA (PMID 39836092)
- manganese chloride promotes the reaction [ITIH1 protein binds to TNFAIP6 protein] (PMID 16768462)
- manganese chloride promotes the reaction [ITIH2 protein binds to TNFAIP6 protein] (PMID 16768462)
- [manganese chloride results in increased abundance of Manganese] which results in increased expression of ITPK1 mRNA (PMID 39836092)
- [[sodium arsenite results in increased abundance of Arsenic] co-treated with [manganese chloride results in increased abundance of Manganese]] results in decreased expression of ITPR3 mRNA (PMID 39836092)
- [[sodium arsenite results in increased abundance of Arsenic] co-treated with [manganese chloride results in increased abundance of Manganese]] results in decreased expression of ITPRIP mRNA (PMID 39836092)
- [[sodium arsenite results in increased abundance of Arsenic] co-treated with [manganese chloride results in increased abundance of Manganese]] results in decreased expression of ITSN1 mRNA (PMID 39836092)
- [[sodium arsenite results in increased abundance of Arsenic] co-treated with [manganese chloride results in increased abundance of Manganese]] results in decreased expression of IWS1 mRNA (PMID 39836092)
- [[sodium arsenite results in increased abundance of Arsenic] co-treated with [manganese chloride results in increased abundance of Manganese]] results in decreased expression of JAG1 mRNA (PMID 39836092)
- [manganese chloride results in increased abundance of Manganese] which results in decreased expression of JAG2 mRNA (PMID 39836092)
- [[sodium arsenite results in increased abundance of Arsenic] co-treated with [manganese chloride results in increased abundance of Manganese]] results in decreased expression of JAG2 mRNA (PMID 39836092)
- [[sodium arsenite results in increased abundance of Arsenic] co-treated with [manganese chloride results in increased abundance of Manganese]] results in increased expression of JAGN1 mRNA (PMID 39836092)
- [manganese chloride results in increased abundance of Manganese] which results in decreased expression of JAK2 mRNA (PMID 39836092)
- [[sodium arsenite results in increased abundance of Arsenic] co-treated with [manganese chloride results in increased abundance of Manganese]] results in decreased expression of JAK2 mRNA (PMID 39836092)
- [[sodium arsenite results in increased abundance of Arsenic] co-treated with [manganese chloride results in increased abundance of Manganese]] results in increased expression of JAZF1 mRNA (PMID 39836092)
- [[sodium arsenite results in increased abundance of Arsenic] co-treated with [manganese chloride results in increased abundance of Manganese]] results in increased expression of JKAMP mRNA (PMID 39836092)
- [[sodium arsenite results in increased abundance of Arsenic] co-treated with [manganese chloride results in increased abundance of Manganese]] results in decreased expression of JMJD8 mRNA (PMID 39836092)
- [[sodium arsenite results in increased abundance of Arsenic] co-treated with [manganese chloride results in increased abundance of Manganese]] results in decreased expression of JMY mRNA (PMID 39836092)
- [[sodium arsenite results in increased abundance of Arsenic] co-treated with [manganese chloride results in increased abundance of Manganese]] results in decreased expression of JOSD2 mRNA (PMID 39836092)
- [[sodium arsenite results in increased abundance of Arsenic] co-treated with [manganese chloride results in increased abundance of Manganese]] results in increased expression of JPH1 mRNA (PMID 39836092)
- [[sodium arsenite results in increased abundance of Arsenic] co-treated with [manganese chloride results in increased abundance of Manganese]] results in decreased expression of KANSL3 mRNA (PMID 39836092)
- [manganese chloride results in increased abundance of Manganese] which results in decreased expression of KAT2A mRNA (PMID 39836092)
- [manganese chloride results in increased abundance of Manganese] which results in decreased expression of KAT2B mRNA (PMID 39836092)
- [[sodium arsenite results in increased abundance of Arsenic] co-treated with [manganese chloride results in increased abundance of Manganese]] results in decreased expression of KAT2B mRNA (PMID 39836092)
- [[sodium arsenite results in increased abundance of Arsenic] co-treated with [manganese chloride results in increased abundance of Manganese]] results in decreased expression of KAT6B mRNA (PMID 39836092)
- [[sodium arsenite results in increased abundance of Arsenic] co-treated with [manganese chloride results in increased abundance of Manganese]] results in decreased expression of KATNAL1 mRNA (PMID 39836092)
- [[sodium arsenite results in increased abundance of Arsenic] co-treated with [manganese chloride results in increased abundance of Manganese]] results in decreased expression of KBTBD2 mRNA (PMID 39836092)
- [[sodium arsenite results in increased abundance of Arsenic] co-treated with [manganese chloride results in increased abundance of Manganese]] results in increased expression of KCNG1 mRNA (PMID 39836092)
- [[sodium arsenite results in increased abundance of Arsenic] co-treated with [manganese chloride results in increased abundance of Manganese]] results in decreased expression of KCNH3 mRNA (PMID 39836092)
- [manganese chloride results in increased abundance of Manganese] which results in decreased expression of KCNJ11 protein (PMID 32659473)
- [manganese chloride results in increased abundance of Manganese] which results in decreased expression of KCNJ8 protein (PMID 32659473)
- [[sodium arsenite results in increased abundance of Arsenic] co-treated with [manganese chloride results in increased abundance of Manganese]] results in decreased expression of KCNMA1 mRNA (PMID 39836092)
- [[sodium arsenite results in increased abundance of Arsenic] co-treated with [manganese chloride results in increased abundance of Manganese]] results in increased expression of KDM2A mRNA (PMID 39836092)
- [manganese chloride results in increased abundance of Manganese] which results in decreased expression of KDM3B mRNA (PMID 39836092)
- [[sodium arsenite results in increased abundance of Arsenic] co-treated with [manganese chloride results in increased abundance of Manganese]] results in increased expression of KDM4A mRNA (PMID 39836092)
- [[sodium arsenite results in increased abundance of Arsenic] co-treated with [manganese chloride results in increased abundance of Manganese]] results in increased expression of KDM6B mRNA (PMID 39836092)
- [manganese chloride results in increased abundance of Manganese] which results in decreased expression of KEAP1 mRNA (PMID 39836092)
- [manganese chloride results in increased abundance of Manganese] which results in increased expression of KHNYN mRNA (PMID 39836092)
- [[sodium arsenite results in increased abundance of Arsenic] co-treated with [manganese chloride results in increased abundance of Manganese]] results in decreased expression of KIAA0513 mRNA (PMID 39836092)
- [[sodium arsenite results in increased abundance of Arsenic] co-treated with [manganese chloride results in increased abundance of Manganese]] results in increased expression of KIAA0930 mRNA (PMID 39836092)
- [[sodium arsenite results in increased abundance of Arsenic] co-treated with [manganese chloride results in increased abundance of Manganese]] results in decreased expression of KICS2 mRNA (PMID 39836092)
- [manganese chloride results in increased abundance of Manganese] which results in decreased expression of KIF16B mRNA (PMID 39836092)
- [[sodium arsenite results in increased abundance of Arsenic] co-treated with [manganese chloride results in increased abundance of Manganese]] results in decreased expression of KIF24 mRNA (PMID 39836092)
- [manganese chloride results in increased abundance of Manganese] which results in increased expression of KIF5A mRNA (PMID 39836092)
- [manganese chloride results in increased abundance of Manganese] which results in decreased expression of KIF7 mRNA (PMID 39836092)
- [[sodium arsenite results in increased abundance of Arsenic] co-treated with [manganese chloride results in increased abundance of Manganese]] results in decreased expression of KIFC1 mRNA (PMID 39836092)
- [manganese chloride results in increased abundance of Manganese] which results in increased expression of KIN mRNA (PMID 39836092)
- [[sodium arsenite results in increased abundance of Arsenic] co-treated with [manganese chloride results in increased abundance of Manganese]] results in decreased expression of KIRREL3 mRNA (PMID 39836092)
- [[sodium arsenite results in increased abundance of Arsenic] co-treated with [manganese chloride results in increased abundance of Manganese]] results in decreased expression of KIT mRNA (PMID 39836092)
- [[sodium arsenite results in increased abundance of Arsenic] co-treated with [manganese chloride results in increased abundance of Manganese]] results in increased expression of KITLG mRNA (PMID 39836092)
- [manganese chloride results in increased abundance of Manganese] which results in increased expression of KLF10 mRNA (PMID 39836092)
- [[sodium arsenite results in increased abundance of Arsenic] co-treated with [manganese chloride results in increased abundance of Manganese]] results in increased expression of KLF11 mRNA (PMID 39836092)
- [manganese chloride results in increased abundance of Manganese] which results in increased expression of KLF16 mRNA (PMID 39836092)
- [[sodium arsenite results in increased abundance of Arsenic] co-treated with [manganese chloride results in increased abundance of Manganese]] results in increased expression of KLF16 mRNA (PMID 39836092)
- [manganese chloride results in increased abundance of Manganese] which results in decreased expression of KLHDC3 mRNA (PMID 39836092)
- [[sodium arsenite results in increased abundance of Arsenic] co-treated with [manganese chloride results in increased abundance of Manganese]] results in decreased expression of KLHDC3 mRNA (PMID 39836092)
- [manganese chloride results in increased abundance of Manganese] which results in increased expression of KLHL18 mRNA (PMID 39836092)
- [[sodium arsenite results in increased abundance of Arsenic] co-treated with [manganese chloride results in increased abundance of Manganese]] results in increased expression of KLHL18 mRNA (PMID 39836092)
- [[sodium arsenite results in increased abundance of Arsenic] co-treated with [manganese chloride results in increased abundance of Manganese]] results in increased expression of KLHL21 mRNA (PMID 39836092)
- [manganese chloride results in increased abundance of Manganese] which results in decreased expression of KLHL22 mRNA (PMID 39836092)
- [[sodium arsenite results in increased abundance of Arsenic] co-treated with [manganese chloride results in increased abundance of Manganese]] results in decreased expression of KLHL22 mRNA (PMID 39836092)
- [[sodium arsenite results in increased abundance of Arsenic] co-treated with [manganese chloride results in increased abundance of Manganese]] results in increased expression of KLHL36 mRNA (PMID 39836092)
- [manganese chloride results in increased abundance of Manganese] which results in increased expression of KLHL9 mRNA (PMID 39836092)
- [[sodium arsenite results in increased abundance of Arsenic] co-treated with [manganese chloride results in increased abundance of Manganese]] results in increased expression of KLHL9 mRNA (PMID 39836092)
- [[sodium arsenite results in increased abundance of Arsenic] co-treated with [manganese chloride results in increased abundance of Manganese]] results in decreased expression of KLK15 mRNA (PMID 39836092)
- [manganese chloride results in increased abundance of Manganese] which results in decreased expression of KMT2C mRNA (PMID 39836092)
- [[sodium arsenite results in increased abundance of Arsenic] co-treated with [manganese chloride results in increased abundance of Manganese]] results in decreased expression of KMT2C mRNA (PMID 39836092)
- [[sodium arsenite results in increased abundance of Arsenic] co-treated with [manganese chloride results in increased abundance of Manganese]] results in decreased expression of KNL1 mRNA (PMID 39836092)
- [[sodium arsenite results in increased abundance of Arsenic] co-treated with [manganese chloride results in increased abundance of Manganese]] results in decreased expression of KNOP1 mRNA (PMID 39836092)
- [[sodium arsenite results in increased abundance of Arsenic] co-treated with [manganese chloride results in increased abundance of Manganese]] results in decreased expression of KNTC1 mRNA (PMID 39836092)
- [manganese chloride results in increased abundance of Manganese] which results in increased expression of KPNA3 mRNA (PMID 39836092)
- [[sodium arsenite results in increased abundance of Arsenic] co-treated with [manganese chloride results in increased abundance of Manganese]] results in increased expression of KRABD1 mRNA (PMID 39836092)
- [manganese chloride results in increased abundance of Manganese] which results in increased expression of KRABD5 mRNA (PMID 39836092)
- [[sodium arsenite results in increased abundance of Arsenic] co-treated with [manganese chloride results in increased abundance of Manganese]] results in increased expression of KRABD5 mRNA (PMID 39836092)
- [manganese chloride results in increased abundance of Manganese] which results in increased expression of KRT10-AS1 mRNA (PMID 39836092)
- [[sodium arsenite results in increased abundance of Arsenic] co-treated with [manganese chloride results in increased abundance of Manganese]] results in decreased expression of KRT18 mRNA (PMID 39836092)
- [manganese chloride results in increased abundance of Manganese] which results in increased expression of KRT34 mRNA (PMID 39836092)
- [[sodium arsenite results in increased abundance of Arsenic] co-treated with [manganese chloride results in increased abundance of Manganese]] results in increased expression of KRT34 mRNA (PMID 39836092)
- [[sodium arsenite results in increased abundance of Arsenic] co-treated with [manganese chloride results in increased abundance of Manganese]] results in decreased expression of KRT8 mRNA (PMID 39836092)
- [[sodium arsenite results in increased abundance of Arsenic] co-treated with [manganese chloride results in increased abundance of Manganese]] results in decreased expression of KRT80 mRNA (PMID 39836092)
- [manganese chloride results in increased abundance of Manganese] which results in increased expression of KRTAP2-3 mRNA (PMID 39836092)
- [[sodium arsenite results in increased abundance of Arsenic] co-treated with [manganese chloride results in increased abundance of Manganese]] results in increased expression of KRTAP2-3 mRNA (PMID 39836092)
- [[sodium arsenite results in increased abundance of Arsenic] co-treated with [manganese chloride results in increased abundance of Manganese]] results in decreased expression of KSR1 mRNA (PMID 39836092)
- [[sodium arsenite results in increased abundance of Arsenic] co-treated with [manganese chloride results in increased abundance of Manganese]] results in decreased expression of L1CAM mRNA (PMID 39836092)
- [manganese chloride results in increased abundance of Manganese] which results in decreased expression of LAD1 mRNA (PMID 39836092)
- [manganese chloride results in increased abundance of Manganese] which results in decreased expression of LAIR2 mRNA (PMID 39836092)
- [manganese chloride results in increased abundance of Manganese] which results in decreased expression of LAMA1 mRNA (PMID 39836092)
- [[sodium arsenite results in increased abundance of Arsenic] co-treated with [manganese chloride results in increased abundance of Manganese]] results in decreased expression of LAMA1 mRNA (PMID 39836092)
- [[sodium arsenite results in increased abundance of Arsenic] co-treated with [manganese chloride results in increased abundance of Manganese]] results in decreased expression of LAMB1 mRNA (PMID 39836092)
- [manganese chloride results in increased abundance of Manganese] which results in decreased expression of LAMB2 mRNA (PMID 39836092)
- [[sodium arsenite results in increased abundance of Arsenic] co-treated with [manganese chloride results in increased abundance of Manganese]] results in decreased expression of LAMB2 mRNA (PMID 39836092)
- [manganese chloride results in increased abundance of Manganese] which results in decreased expression of LAMTOR1 mRNA (PMID 39836092)
- [[sodium arsenite results in increased abundance of Arsenic] co-treated with [manganese chloride results in increased abundance of Manganese]] results in decreased expression of LAMTOR1 mRNA (PMID 39836092)
- [[sodium arsenite results in increased abundance of Arsenic] co-treated with [manganese chloride results in increased abundance of Manganese]] results in increased expression of LAMTOR3 mRNA (PMID 39836092)
- [[sodium arsenite results in increased abundance of Arsenic] co-treated with [manganese chloride results in increased abundance of Manganese]] results in increased expression of LAP3 mRNA (PMID 39836092)
- [manganese chloride results in increased abundance of Manganese] which results in increased expression of LARP4 mRNA (PMID 39836092)
- [[sodium arsenite results in increased abundance of Arsenic] co-treated with [manganese chloride results in increased abundance of Manganese]] results in increased expression of LARP4 mRNA (PMID 39836092)
- [manganese chloride results in increased abundance of Manganese] which results in increased expression of LATS1 mRNA (PMID 39836092)
- [manganese chloride results in increased abundance of Manganese] which results in increased expression of LAYN mRNA (PMID 39836092)
- [[sodium arsenite results in increased abundance of Arsenic] co-treated with [manganese chloride results in increased abundance of Manganese]] results in increased expression of LAYN mRNA (PMID 39836092)
- [[sodium arsenite results in increased abundance of Arsenic] co-treated with [manganese chloride results in increased abundance of Manganese]] results in decreased expression of LBH mRNA (PMID 39836092)
- [manganese chloride results in increased abundance of Manganese] which results in increased expression of LCA5 mRNA (PMID 39836092)
- [[sodium arsenite results in increased abundance of Arsenic] co-treated with [manganese chloride results in increased abundance of Manganese]] results in decreased expression of LCE1E mRNA (PMID 39836092)
- [[sodium arsenite results in increased abundance of Arsenic] co-treated with [manganese chloride results in increased abundance of Manganese]] results in decreased expression of LDLRAP1 mRNA (PMID 39836092)
- [manganese chloride results in increased abundance of Manganese] which results in decreased expression of LDOC1 mRNA (PMID 39836092)
- [[sodium arsenite results in increased abundance of Arsenic] co-treated with [manganese chloride results in increased abundance of Manganese]] results in decreased expression of LENG8 mRNA (PMID 39836092)
- [[sodium arsenite results in increased abundance of Arsenic] co-treated with [manganese chloride results in increased abundance of Manganese]] results in decreased expression of LGALS2 mRNA (PMID 39836092)
- [[sodium arsenite results in increased abundance of Arsenic] co-treated with [manganese chloride results in increased abundance of Manganese]] results in decreased expression of LGR4 mRNA (PMID 39836092)
- [[sodium arsenite results in increased abundance of Arsenic] co-treated with [manganese chloride results in increased abundance of Manganese]] results in decreased expression of LIFR mRNA (PMID 39836092)
- [[sodium arsenite results in increased abundance of Arsenic] co-treated with [manganese chloride results in increased abundance of Manganese]] results in decreased expression of LIMCH1 mRNA (PMID 39836092)
- [manganese chloride results in increased abundance of Manganese] which results in increased expression of LIMS1 mRNA (PMID 39836092)
- [[sodium arsenite results in increased abundance of Arsenic] co-treated with [manganese chloride results in increased abundance of Manganese]] results in increased expression of LIMS1 mRNA (PMID 39836092)
- [[sodium arsenite results in increased abundance of Arsenic] co-treated with [manganese chloride results in increased abundance of Manganese]] results in increased expression of LINC01089 mRNA (PMID 39836092)
- [[sodium arsenite results in increased abundance of Arsenic] co-treated with [manganese chloride results in increased abundance of Manganese]] results in increased expression of LINC02693 mRNA (PMID 39836092)
- [[sodium arsenite results in increased abundance of Arsenic] co-treated with [manganese chloride results in increased abundance of Manganese]] results in decreased expression of LMF2 mRNA (PMID 39836092)
- [[sodium arsenite results in increased abundance of Arsenic] co-treated with [manganese chloride results in increased abundance of Manganese]] results in decreased expression of LMO4 mRNA (PMID 39836092)
- [[sodium arsenite results in increased abundance of Arsenic] co-treated with [manganese chloride results in increased abundance of Manganese]] results in decreased expression of LNPEP mRNA (PMID 39836092)
- [[sodium arsenite results in increased abundance of Arsenic] co-treated with [manganese chloride results in increased abundance of Manganese]] results in increased expression of LONP1 mRNA (PMID 39836092)
- [[sodium arsenite results in increased abundance of Arsenic] co-treated with [manganese chloride results in increased abundance of Manganese]] results in decreased expression of LONRF2 mRNA (PMID 39836092)
- [manganese chloride results in increased abundance of Manganese] which results in decreased expression of LOXL1 mRNA (PMID 39836092)
- [[sodium arsenite results in increased abundance of Arsenic] co-treated with [manganese chloride results in increased abundance of Manganese]] results in decreased expression of LOXL1 mRNA (PMID 39836092)
